D-tagatose 6-phosphate degradation in Escherichia coli O139:H28 (strain E24377A / ETEC)

Class: Carbohydrate metabolism

Sub-pathway: D-glyceraldehyde 3-phosphate and glycerone phosphate from D-tagatose 6-phosphate
Step 2 of 2: D-tagatose-1,6-bisphosphate aldolase subunit GatY, gene gatY (EcE24377A_2384), UniProt A7ZNR5, EC 4.1.2.40
  D-tagatofuranose 1,6-bisphosphate = D-glyceraldehyde 3-phosphate + dihydroxyacetone phosphate [RHEA:22948]
  Cofactors: Zn(2+)
  Function: Catalytic subunit of the tagatose-1,6-bisphosphate aldolase GatYZ, which catalyzes the reversible aldol condensation of dihydroxyacetone phosphate (DHAP or glycerone-phosphate) with glyceraldehyde 3-phosphate (G3P) to produce tagatose 1,6-bisphosphate (TBP). Requires GatZ subunit for full activity and stability. Is involved in the catabolism of galactitol.
  Evidence for the pathway: by sequence model
Step 2 of 2: D-tagatose-1,6-bisphosphate aldolase subunit GatZ, gene gatZ (EcE24377A_2383), UniProt A7ZNR4
  Function: Component of the tagatose-1,6-bisphosphate aldolase GatYZ that is required for full activity and stability of the Y subunit. Could have a chaperone-like function for the proper and stable folding of GatY. When expressed alone, GatZ does not show any aldolase activity. Is involved in the catabolism of galactitol.
  Evidence for the pathway: by sequence model
Step 2 of 2: D-tagatose-1,6-bisphosphate aldolase subunit KbaY, gene kbaY (EcE24377A_3619), UniProt A7ZS33, EC 4.1.2.40
  D-tagatofuranose 1,6-bisphosphate = D-glyceraldehyde 3-phosphate + dihydroxyacetone phosphate [RHEA:22948]
  Cofactors: Zn(2+)
  Evidence for the pathway: by sequence model
Step 2 of 2: D-tagatose-1,6-bisphosphate aldolase subunit KbaZ, gene kbaZ (EcE24377A_3612), UniProt A7ZS26
  Function: Component of the tagatose-1,6-bisphosphate aldolase KbaYZ that is required for full activity and stability of the Y subunit. Could have a chaperone-like function for the proper and stable folding of KbaY. When expressed alone, KbaZ does not show any aldolase activity.
  Evidence for the pathway: by sequence model
